TAFA5
Organism: Homo sapiens
Protein name: Chemokine-like protein TAFA-5

Receptors in cell-cell communication lists:
1. FPR2 (N-formyl peptide receptor 2): listed by CellPhoneDB v5, ConnectomeDB2025, OmniPath ligrecextra; Signaling by TAFA; ligand-receptor; inferred from the human pair; PMID 29138422
2. S1PR2 (Sphingosine 1-phosphate receptor 2): listed by CellPhoneDB v5, ConnectomeDB2025, OmniPath ligrecextra; Signaling by TAFA; ligand-receptor; PMID 29453251
3. RNF167 (E3 ubiquitin-protein ligase RNF167): listed by ConnectomeDB2025; PMID 36178190